Class I transporters
Organism: Homo sapiens
Source: scConnect, family

Members (5):
- SLC2A1, SLC2A14, SLC2A2, SLC2A3, SLC2A4